Reaction: all-trans-retinoate [side 1] + formate [side 2] = all-trans-retinoate [side 2] + formate [side 1]
Mass and charge balanced. Transport between compartments.
Compounds:
- all-trans-retinoate (MNXM1364381; chebi:35291), C20H27O2, charge -1, SMILES CC1=C(/C=C/C(C)=C/C=C/C(C)=C/C(=O)[O-])C(C)(C)CCC1
- formate (MNXM39; chebi:15740), CHO2, charge -1, SMILES [H]C(=O)[O-]

The same reaction in each source database:
- BiGG: Formate [cytosol] + Retinoate [extracellular] = Formate [extracellular] + Retinoate [cytosol]
- VMH: Formate [extracellular] + all-trans-retinoate [cytosol] => Formate [cytosol] + all-trans-retinoate [extracellular]

Names: Major Facilitator(MFS)
EC numbers: 2.A.1.13.1
Source identifiers: BiGG r2119, VMH r2119
MetaNetX MNXR106021
